Organism: Homo sapiens

Regulation collected from pathway and interaction resources:
- USH1C (Harmonin) acts on [this gene product] [DOMINO, HPRD, Lit-BM-17, PDZBase, SPIKE; PMID 11311560]
- AR (Androgen receptor) regulates transcription of [this gene product] [HTRIdb; PMID 20610535]
- Binding partners, no direction known: ABLIM1 [HPRD, SPIKE; PMID 16189514, 16713569]; BET1 [HPRD, InnateDB, SPIKE; PMID 16189514, 16713569]; BEX3 [HuRI, IntAct; PMID 25416956, 32296183]; BFSP2 [HINT, HuRI, IntAct; PMID 25910212, 32296183]; C1orf216 [HPRD, HuRI, IntAct; PMID 16189514, 25416956, 32296183]; CCDC116 [HuRI, IntAct; PMID 25416956, 32296183]; CCDC120 [HPRD, SPIKE; PMID 16189514, 17145710]; CCDC24 [HuRI, IntAct; PMID 25416956, 32296183]; CCDC33 [HPRD, HuRI, SPIKE; PMID 16189514, 17145710]; CCHCR1 [HuRI, IntAct; PMID 25416956, 32296183]; CCNK [HPRD, SPIKE; PMID 16189514, 16713569]; CENPP [HuRI, IntAct; PMID 25416956, 32296183]; CEP63 [HPRD, HuRI, SPIKE; PMID 16189514, 17145710]; COPS4 [HINT, HPRD, IntAct, SPIKE; PMID 26871637, 16189514, 25416956, 16713569]; DEPP1 [HPRD, SPIKE; PMID 16189514, 16713569]; DYDC1 [HPRD, HuRI, IntAct, SPIKE; PMID 16189514, 25416956, 32296183, 17145710]; EXOC7 [HPRD, HuRI, SPIKE; PMID 16189514, 16713569]; EXOC8 [HPRD, HuRI, InnateDB, IntAct, SPIKE; PMID 16189514, 32296183, 16713569]; FAM107A [HPRD, SPIKE; PMID 16189514, 17145710]; FAM110A [HuRI, IntAct; PMID 25416956, 32296183]; FANCG [HINT, HPRD, SPIKE; PMID 26871637, 16189514, 16713569]; FATE1 [HPRD, SPIKE; PMID 16189514, 16713569]; GCC1 [HPRD, SPIKE; PMID 16189514, 16713569]; GFI1B [HPRD, SPIKE; PMID 16713569]; GPSM1 [HPRD, SPIKE; PMID 16189514, 16713569]; HGS [HINT, HPRD, IntAct, SPIKE; PMID 26871637, 16189514, 16713569]; IL16 [HPRD, InnateDB, SPIKE; PMID 16189514, 16713569]; IMP3 [HuRI, IntAct; PMID 25416956, 32296183]; KLHL38 [HuRI, IntAct; PMID 25416956, 32296183]; KLHL42 [HPRD, SPIKE; PMID 16189514, 16713569]
- Binding partners, no direction known: KRT15 [HPRD, SPIKE; PMID 16189514, 16713569]; KRT19 [HPRD, SPIKE; PMID 16189514, 16713569]; KRT38 [HuRI, IntAct; PMID 25416956, 32296183]; MAGEB4 [HuRI, IntAct; PMID 25416956, 32296183]; MCRS1 [HuRI, IntAct; PMID 25416956, 32296183]; MED28 [HPRD, SPIKE; PMID 16189514, 16713569]; MED4 [HuRI, IntAct; PMID 25416956, 32296183]; MOS [HuRI, IntAct; PMID 25416956, 32296183]; NDC80 [HPRD, HuRI, IntAct, SPIKE; PMID 16189514, 32296183, 16713569]; NOC4L [HPRD, InnateDB, SPIKE; PMID 16189514, 17145710]; PARVG [HuRI, IntAct; PMID 25416956, 32296183]; PRC1 [HPRD, SPIKE; PMID 16189514, 16713569]; RIBC2 [HPRD, SPIKE; PMID 16189514, 16713569]; SEC14L4 [HuRI, IntAct; PMID 25416956, 32296183]; SERTAD3 [HPRD, HuRI, InnateDB, IntAct, SPIKE; PMID 16189514, 19060904, 32296183, 16713569]; SMARCD1 [HPRD, HuRI, IntAct, SPIKE; PMID 16189514, 32296183, 16713569]; SYNJ2BP [HuRI, IntAct; PMID 25416956, 32296183]; TRIM54 [HuRI, IntAct; PMID 25416956, 32296183]; TXLNA [HuRI, IntAct; PMID 25416956, 32296183]; TXLNB [HuRI, IntAct; PMID 25416956, 32296183]; [this gene product] [HINT, HPRD; PMID 36949045, 16189514]; VPS28 [HINT, IntAct; PMID 26871637, 25416956]

Intercellular roles and location: intracellular

Target: USHBP1
Identifier: Q8N6Y0
Protein name: Harmonin-binding protein USHBP1